Trypsinogen 4 boosts tumor endothelial cells migration through proteolysis of tissue factor pathway inhibitor-2
Trypsinogen 4 boosts tumor endothelial cells migration through proteolysis of tissue factor pathway inhibitor-2. Carmen Ghilardi, et al. Oncotarget. 2015 Sep 29;6(29):28389-28400. PMC4695067, F6

The cartoon shows the proposed scenario: the tumor microenvironment (VEGF-A, FGF-2 and EGF provided by the cancer cells and stroma) triggers and sustains the expression of trypsinogen 4 by the endothelium. Upon secretion and activation, trypsinogen 4 cleaves TFPI-2, particularly rich in the endothelial ECM. The displacement of TPFI-2 permits EC migration and hence favors angiogenesis and blood vessel remodeling. The mechanism of release and activation of trypsinogen 4 remains to be elucidated, although there is evidence indicating its activation by cathepsin B [].

Text mining of the figure suggests these Homo sapiens genes: AN, PRSS3, EGF
